NMT2: innate immunity interactions
Curated in InnateDB. Organism: Homo sapiens.

APP physically associates with NMT2 (physical association). protein array, PMID 21832049